Lymph nodes
Organism: Homo sapiens
Source: UniProt tissue, tissue

Members (89):
1. ACKR2, ADGRE2, AICDA, AIRE, AK2, AKNA, ARHGAP20, ASIC3, ATG7, BTNL8, CCL18, CCL19, CCL20, CCR6, CCR9, CD163L1, CD19, CD200R1, CENPU, CEP55, CGGBP1, CHST13, CLCF1, CLEC10A, CLEC17A, CLEC4G, CTSE, CXCL16, CYTIP, DCSTAMP, DCUN1D5, DOK2, EBAG9, EXO1, FCMR, FCRL4, GADD45GIP1, GIMAP1, GIMAP6, GIMAP7, GOLGA6A, GPR65, HPGDS, HTR1A, HVCN1, IFIT3, IKZF1, IL27RA, IL4I1, KEL
2. KISS1R, LACC1, LITAF, LRRC25, MARCHF1, NOTCH2NLA, NOX5, NPBWR2, OTUB1, PACRG, PARP9, PDCD1LG2, PGLYRP2, PLAC8, PRELID1, PREX1, PRR7, PSEN1, PTGES2, PTP4A1, REXO2, RNF182, SCGB1D4, SCIMP, SEMA7A, SIGLEC15, SLA2, SLC46A2, SMAD6, SORL1, SPIC, STAB2, TINAGL1, TMEM150B, TNKS2, TOR3A, TYROBP, WNT16, ZNF521